MNXR133730: N-acyl-aliphatic-L-amino acid amidohydrolase

Reaction: L-threonine + H(+) + acetate = N-acetyl-L-threonine + H2O
Mass and charge balanced.
Compounds:
- L-threonine (MNXM142; chebi:57926), C4H9NO3, charge 0, SMILES C[C@@H](O)[C@H]([NH3+])C(=O)[O-]
- H(+) (MNXM1; mnx:PROTON), H, charge 1, SMILES [H+]
- acetate (MNXM26; chebi:30089), C2H3O2, charge -1, SMILES CC(=O)[O-]
- N-acetyl-L-threonine (MNXM739026; chebi:45826), C6H11NO4, charge 0, SMILES CC(=O)N[C@H](C(=O)O)[C@@H](C)O
- H2O (WATER; mnx:WATER), H2O, charge 0, SMILES [H]O[H]
EC numbers: 3.5.1.14 (N-acyl-aliphatic-L-amino acid amidohydrolase)

The same reaction in each source database:
- SABIO-RK 8156: H2O + N-Acetyl-L-threonine = L-Threonine + Acetate
- VMH acthra: Water + Acetyl-Threonine => Acetate + L-threonine
